Chorismate biosynthesis in Chlamydia pneumoniae (Chlamydophila pneumoniae)

Class: Metabolic intermediate biosynthesis

Sub-pathway: chorismate from D-erythrose 4-phosphate and phosphoenolpyruvate
Step 2 of 7: 3-dehydroquinate synthase, gene aroB (CPn_1036), UniProt Q9Z6M3, EC 4.2.3.4
  7-phospho-2-dehydro-3-deoxy-D-arabino-heptonate = 3-dehydroquinate + phosphate [RHEA:21968]
  Cofactors: NAD(+), Co(2+), Zn(2+)
  Location: Cytoplasm
  Function: Catalyzes the conversion of 3-deoxy-D-arabino-heptulosonate 7-phosphate (DAHP) to dehydroquinate (DHQ).
  Evidence for the pathway: by similarity
Step 3 of 7: Shikimate biosynthesis protein AroDE, gene aroE (CPn_1035), UniProt Q9Z6M4, EC 4.2.1.10, 1.1.1.25
  3-dehydroquinate = 3-dehydroshikimate + H2O [RHEA:21096]
  shikimate + NADP(+) = 3-dehydroshikimate + NADPH + H(+) [RHEA:17737]
  Function: Bifunctional enzyme that catalyzes two sequential steps of the aromatic amino acids biosynthetic pathway. In the first reaction, the AroD domain catalyzes the cis-dehydration of 3-dehydroquinate (DHQ) and introduces the first double bond of the aromatic ring to yield 3-dehydroshikimate; in the second reaction, the AroE domain catalyzes the reversible NADPH linked reduction of 3-dehydroshikimate (DHSA) to yield shikimate (SA).
  Evidence for the pathway: by similarity
Step 4 of 7: Shikimate biosynthesis protein AroDE, gene aroE (CPn_1035), UniProt Q9Z6M4, EC 4.2.1.10, 1.1.1.25
  3-dehydroquinate = 3-dehydroshikimate + H2O [RHEA:21096]
  shikimate + NADP(+) = 3-dehydroshikimate + NADPH + H(+) [RHEA:17737]
  Evidence for the pathway: by similarity
Step 5 of 7: Shikimate kinase, gene aroK (CPn_1038), UniProt Q9Z6M1, EC 2.7.1.71
  shikimate + ATP = 3-phosphoshikimate + ADP + H(+) [RHEA:13121]
  Cofactors: Mg(2+)
  Location: Cytoplasm
  Evidence for the pathway: by sequence model
Step 6 of 7: 3-phosphoshikimate 1-carboxyvinyltransferase, gene aroA (CPn_1039), UniProt Q9Z6M0, EC 2.5.1.19
  3-phosphoshikimate + phosphoenolpyruvate => 5-O-(1-carboxyvinyl)-3-phosphoshikimate + phosphate [RHEA:21256]
  Location: Cytoplasm
  Evidence for the pathway: by sequence model
Step 7 of 7: Chorismate synthase, gene aroC (CPn_1037), UniProt Q9Z6M2, EC 4.2.3.5
  5-O-(1-carboxyvinyl)-3-phosphoshikimate = chorismate + phosphate [RHEA:21020]
  Cofactors: FMNH2
  Evidence for the pathway: by sequence model
